# Bexlosteride (USAN/INN)
KEGG drug D03107

[Properties]
Formula: C14H16ClNO
Exact mass: 249.0920
Mol weight: 249.73

[Efficacy]
Antineoplastic, 5alpha-Reductase inhibitor

[Targets]
SRD5A1

[Pathways of the targets]
Steroid hormone biosynthesis (hsa00140)

[Classification]
Target-based classification of drugs > Enzymes > Oxidoreductases (EC1) > Dehydrogenases > SRD5A1

[Comment]
Treatment of prostate cancer

[Cross-references]
CAS: 148905-78-6
PubChem: 17397262
LigandBox: D03107
